Relations of Homo sapiens CHRNA4 in Comparative Toxicogenomics Database, through Pathway Commons
Pathway Commons computed the links between genes from records about chemicals. Many just mean that two genes share a chemical or a treatment in the cited papers.

CHRNA4 changes the state of MAPK1 [PMID 18448488]; MAPK3 [PMID 18448488]; STAT3 [PMID 18448488].
CHRNA4 has its expression controlled by TP53 [PMID 15016801, 19139119].
CHRNA4 has its state changed by ACHE [PMID 9454827, 11517245, 12604691, 14645658, 15733544, 15885267 and 9 more]; ADCYAP1 [PMID 11517245, 19926922]; ADCYAP1R1 [PMID 11517245, 19926922]; ADIPOQ [PMID 11517245, 19081562]; AKR1C3 [PMID 11517245, 19010312, 20036328]; AKR1C4 [PMID 11517245, 21570127]; ALB [PMID 9454827, 11517245, 12604691, 14645658, 15733544, 15885267 and 9 more]; BCHE [PMID 5412891, 9454827, 11517245, 12604691, 14645658, 15733544 and 9 more]; BDNF [PMID 9454827, 11517245, 12604691, 14645658, 15733544, 15885267 and 8 more]; BMP15 [PMID 11517245, 22366471]; BMP2 [PMID 11517245, 20639315, 23313114]; CGA [PMID 11517245, 19501113, 20378682, 20926582, 22451503]; CGB3 [PMID 8263139, 11517245, 16085667, 18191855, 18832102, 19368227 and 13 more]; CGB5 [PMID 8263139, 11517245, 16085667, 18191855, 18832102, 19368227 and 13 more]; CGB8 [PMID 8263139, 11517245, 16085667, 18191855, 18832102, 19368227 and 13 more]; CHD8 [PMID 9454827, 11517245, 12604691, 14645658, 15733544, 15885267 and 8 more]; COMT [PMID 11517245, 15288375]; CRH [PMID 11517245, 17170093]; CSF3 [PMID 9018096, 14645658]; CX3CL1 [PMID 11517245, 18292196]; CYP11A1 [PMID 11502818, 11517245, 15819722]; CYP19A1 [PMID 9435150, 11517245, 16024248, 16030167, 16054388, 16569475 and 4 more]; CYP1A1 [PMID 11517245, 31374317]; CYP2A6 [PMID 9336329, 9454827, 10336510, 11708903, 14645658, 15615518 and 3 more]; CYP2C19 [PMID 9714305, 11517245].
CHRNA4 has its state changed by CYP3A4 [PMID 11517245, 11711029, 22524704]; DEK [PMID 14645658, 28558019]; ESR1 [PMID 11517245, 16061840]; ESRRA [PMID 11517245, 20351196]; F2 [PMID 11517245, 22207716]; F2R [PMID 11517245, 22207716]; F2RL3 [PMID 11517245, 22207716]; FGF8 [PMID 11517245]; FGF9 [PMID 11517245, 22798350, 22872763]; FSHB [PMID 8263139, 11517245, 17028438, 17099214, 17656051, 18325989 and 23 more]; GDF9 [PMID 11517245, 22366471]; GNRH1 [PMID 11517245, 19261682]; GSTA1 [PMID 11517245, 23650189]; GSTA3 [PMID 11517245, 18426392, 23650189]; HSD17B1 [PMID 11517245, 16054388, 18855374]; HSD17B12 [PMID 11517245, 16166196, 17280614, 17641292]; HSD17B2 [PMID 11517245, 16054388]; HSD17B4 [PMID 11517245, 16054388]; HSD17B7 [PMID 11517245, 16054388]; HSD3B1 [PMID 11517245, 16054388]; IGF1 [PMID 11517245, 17656051, 19081562, 21239528, 21315524, 21885231 and 4 more]; IGF2 [PMID 11517245, 24055520]; LEP [PMID 11517245, 19849856]; LEPR [PMID 11517245, 19849856]; LHB [PMID 8263139, 11517245, 16740971, 17154301, 19394185, 19617652 and 9 more].
CHRNA4 has its state changed by MTHFR [PMID 9454827, 11517245, 12604691, 14645658, 15733544, 15885267 and 7 more]; NAMPT [PMID 11517245, 23315983]; NOG [PMID 11517245, 20639315]; NR5A1 [PMID 11517245, 20045459]; PAEP [PMID 11517245, 15852231]; PAPPA [PMID 11517245, 20130263]; POMC [PMID 11517245, 19489000, 21332028]; PON1 [PMID 9454827, 11517245, 12604691, 14645658, 15733544, 15885267 and 11 more]; PRL [PMID 2943108, 11517245, 12650681]; RAD50 [PMID 11517245, 21520325]; SLC22A3 [PMID 15733544, 16263091]; SLURP1 [PMID 9454827, 11517245, 12604691, 14645658, 15733544, 15885267 and 8 more]; SMAD2 [PMID 11517245]; SMAD3 [PMID 11517245]; SULT1E1 [PMID 11517245]; TGFB1 [PMID 11517245, 18511507, 18635743]; TNF [PMID 11517245, 16030167, 16891052, 19092986]; VIP [PMID 11517245, 19926922].
CHRNA4 is affected by (-)-lobeline [PMID 14645658]; 1,1-dimethyl-4-phenylpiperazinium iodide [PMID 9454827, 14645658]; 13-desmethylspirolide C; 17alpha-ethynylestradiol [PMID 11517245, 11711029]; 17beta-estradiol [PMID 11517245]; 2,2',4,4'-tetrachlorobiphenyl [PMID 20861069]; 2-(2-amino-3-methoxyphenyl)chromen-4-one [PMID 19139119]; 3,3',5,5'-tetrabromobisphenol A [PMID 22547355, 22750351]; 3,4-methylenedioxymethamphetamine [PMID 20132834]; 4-nonylphenol [PMID 11711029]; 4-octylphenol [PMID 11711029]; 5-fluorouracil; Antimony trioxide [PMID 22750351]; Arsenic [PMID 25304211]; Atropine [PMID 15733544]; Desformylflustrabromine [PMID 21905680]; Galantamine [PMID 15733544]; Hexamethonium [PMID 14645658]; Mecamylamine [PMID 12604691, 14645658, 16569710, 34628512]; Mivacurium [PMID 16931985]; Nicotine [PMID 7756618, 9336329, 9454827, 10336510, 14500745, 14645658 and 6 more]; Resveratrol [PMID 12569576, 23557933]; Rosiglitazone [PMID 19139119]; Selenium [PMID 19244175]; acetylcholine [PMID 9397513, 9454827, 11517245, 12604691, 14608492, 14645658 and 11 more].
CHRNA4 is affected by alcuronium [PMID 14645658]; aluminium hydroxide [PMID 22750351]; aristolochic acid A [PMID 33212167]; atracurium [PMID 16931985]; azoxystrobin [PMID 33512557]; bentonite [PMID 22750351]; benzo[a]pyrene [PMID 27901495]; bisphenol A [PMID 11711029]; butan-1-ol [PMID 12604691]; carbachol [PMID 11708903, 14645658]; carbamazepine; choline [PMID 14645658]; cisatracurium [PMID 16931985]; clothianidin [PMID 21538459]; cytisine [PMID 9454827, 14645658]; decabromodiphenyl ether [PMID 22750351]; decamethonium [PMID 14645658]; deguelin [PMID 33512557]; dichlorvos [PMID 15733544]; diethyl maleate [PMID 33545341]; diethylstilbestrol [PMID 11711029]; dihydro-beta-erythroidine [PMID 11600638, 12604691, 14645658, 16569710, 16601104]; epibatidine [PMID 11708903, 14645658]; ethylparaben [PMID 37690743]; flame retardant [PMID 22547355, 22750351].
CHRNA4 is affected by fulvestrant [PMID 31601247]; imidacloprid [PMID 11708903, 21538459, 34628512]; magnesium dihydroxide [PMID 22750351]; methyllycaconitine [PMID 14645658, 16569710]; pancuronium [PMID 14645658, 16931985]; physostigmine [PMID 14645658, 15733544]; picoxystrobin [PMID 33512557]; progesterone [PMID 11517245]; pyrazines; pyridines; pyrimidifen [PMID 33512557]; rivastigmine [PMID 15733544]; rocuronium [PMID 16931985]; rotenone [PMID 33512557]; scopolamine [PMID 15733544]; succinylcholine [PMID 14645658]; tacrine [PMID 15733544]; tamoxifen [PMID 11711029]; tetrachloroethene [PMID 15885267]; thifluzamide [PMID 33512557]; toluene [PMID 15885267]; triphenyl phosphate [PMID 22750351]; tubocurarine [PMID 11711029, 14645658, 16569710, 16931985]; tunicamycin [PMID 33545341]; valproic acid [PMID 29154799].
CHRNA4 is affected by varenicline; vecuronium bromide [PMID 14645658, 16931985].
CHRNA4 is in a complex with CHRNB2 [PMID 12202488]; CHRNB4.